NosO, Pyridine synthase (MITE MITE0000255; uniprot C6FX54, genpept ACR48344.1)

Organism: Streptomyces actuosus
Cluster: nosiheptide (MIBiG BGC0000610)
Full leader peptide presumably needed for substrate recognition by NosO.

Reaction 1: cyclization. Introduction of 23-membered main macrocyclic ring system in nosiheptide via a formal [4+2] cycloaddition reaction, with removal of leader peptide.
  C=C(NC(=O)C(=C)NC(=O)c1csc(C(=C)NC(=O)c2csc(C3CSC(=O)c4[nH]c5cccc(c5c4C)COC(=O)CCC(NC(=O)c4csc(C(=CC)NC(=O)C(NC(=O)c5csc(C(=C)NC(=O)C(C)NC(=O)C(CO)NC(=O)C(CCSC)NC(=O)C(NC(=O)C(CCCCN)NC(=O)C(C)NC(=O)C(NC(=O)C(NC(=O)C(CCC(=O)O)NC(=O)C(CO)NC(=O)C(CC(=O)O)NC(=O)C(CCC(=O)O)NC(=O)C(CC(C)C)NC(=O)C(CCCNC(=N)N)NC(=O)C(CO)NC(=O)C(CCC(=O)O)NC(=O)C(CC(=O)O)NC(=O)C(CC(C)C)NC(=O)C(Cc6ccccc6)NC(=O)C(CCC(=O)O)NC(=O)C(CO)NC(=O)C(NC(=O)C(CCC(=O)O)NC(=O)C(CC(C)C)NC(=O)C(C)NC(=O)C(CC(=O)O)NC(=O)C(NC(=O)C(CC(=O)O)NC(=O)C(CC(C)C)NC(=O)C(CC(=O)O)NC(=O)C(CO)NC(=O)C(CC(C)C)NC(=O)C(Cc6c[nH]cn6)NC(=O)C(C)NC(=O)C(C)NC(=O)C(CC(=O)O)NC(=O)C(N)CCSC)C(C)CC)C(C)CC)C(C)C)C(C)C)C(C)C)n5)C(C)O)n4)c4nc(cs4)C(=O)N3)n2)n1)C(=O)O => C=C(NC(=O)C(=C)NC(=O)c1csc(-c2ccc3c(n2)-c2csc(n2)C2CSC(=O)c4[nH]c5cccc(c5c4C)COC(=O)CCC(NC(=O)c4csc(n4)C(=CC)NC(=O)C(C(C)O)NC(=O)c4csc-3n4)c3nc(cs3)C(=O)N2)n1)C(=O)O (Introduction of main ring system by pyridine introduction in the nascent nosiheptide precursor peptide.) [intermediate]
  reaction SMARTS: [#6:1]=[#6:2](-[#6:85](-[#8:87])=[#8:86])-[#7:3]-[#6:4](-[#6:6](-[#7:8]-[#6:9](-[#6:11]1:[#7:84]:[#6:14](-[#6:15](-[#7:17]-[#6:18](-[#6:20]2:[#7:83]:[#6:23](-[#6:24]3-[#7:82]-[#6:80](=[#8:81])-[#6:77]4:[#6:78]:[#16:79]:[#6:75](:[#7:76]:4)-[#6:45](-[#7:46]-[#6:47](-[#6:49]4:[#7:74]:[#6:52](-[#6:53](-[#7:56]-[#6:57](-[#6:59](-[#6:71](-[#8:73])-[#6:72])-[#7:60]-[#6:61](-[#6:63]5:[#7:70]:[#6:66](-[#6:67](-[#7:69]-[#6](-[#6](-[#7]-[#6](-[#6](-[#7]-[#6](-[#6](-[#7]-[#6](-[#6](-[#6](-[#6])-[#6])-[#7]-[#6](-[#6](-[#7]-[#6](-[#6](-[#7]-[#6](-[#6](-[#6](-[#6])-[#6])-[#7]-[#6](-[#6](-[#6](-[#6])-[#6])-[#7]-[#6](-[#6](-[#7]-[#6](-[#6](-[#7]-[#6](-[#6](-[#7]-[#6](-[#6](-[#7]-[#6](-[#6](-[#7]-[#6](-[#6](-[#7]-[#6](-[#6](-[#7]-[#6](-[#6](-[#7]-[#6](-[#6](-[#7]-[#6](-[#6](-[#7]-[#6](-[#6](-[#7]-[#6](-[#6](-[#7]-[#6](-[#6](-[#7]-[#6](-[#6](-[#6](-[#6]-[#6])-[#6])-[#7]-[#6](-[#6](-[#7]-[#6](-[#6](-[#7]-[#6](-[#6](-[#7]-[#6](-[#6](-[#7]-[#6](-[#6](-[#6](-[#6]-[#6])-[#6])-[#7]-[#6](-[#6](-[#7]-[#6](-[#6](-[#7]-[#6](-[#6](-[#7]-[#6](-[#6](-[#7]-[#6](-[#6](-[#7]-[#6](-[#6](-[#7]-[#6](-[#6](-[#7]-[#6](-[#6](-[#7]-[#6](-[#6](-[#7]-[#6](-[#6](-[#6]-[#6]-[#16]-[#6])-[#7])=[#8])-[#6]-[#6](-[#8])=[#8])=[#8])-[#6])=[#8])-[#6])=[#8])-[#6]-[#6]6:[#7]:[#6]:[n&H1]:[#6]:6)=[#8])-[#6]-[#6](-[#6])-[#6])=[#8])-[#6]-[#8])=[#8])-[#6]-[#6](-[#8])=[#8])=[#8])-[#6]-[#6](-[#6])-[#6])=[#8])-[#6]-[#6](-[#8])=[#8])=[#8])=[#8])-[#6]-[#6](-[#8])=[#8])=[#8])-[#6])=[#8])-[#6]-[#6](-[#6])-[#6])=[#8])-[#6]-[#6]-[#6](-[#8])=[#8])=[#8])=[#8])-[#6]-[#8])=[#8])-[#6]-[#6]-[#6](-[#8])=[#8])=[#8])-[#6]-[#6]6:[#6]:[#6]:[#6]:[#6]:[#6]:6)=[#8])-[#6]-[#6](-[#6])-[#6])=[#8])-[#6]-[#6](-[#8])=[#8])=[#8])-[#6]-[#6]-[#6](-[#8])=[#8])=[#8])-[#6]-[#8])=[#8])-[#6]-[#6]-[#6]-[#7]-[#6](-[#7])=[#7])=[#8])-[#6]-[#6](-[#6])-[#6])=[#8])-[#6]-[#6]-[#6](-[#8])=[#8])=[#8])-[#6]-[#6](-[#8])=[#8])=[#8])-[#6]-[#8])=[#8])-[#6]-[#6]-[#6](-[#8])=[#8])=[#8])=[#8])=[#8])-[#6])=[#8])-[#6]-[#6]-[#6]-[#6]-[#7])=[#8])=[#8])-[#6]-[#6]-[#16]-[#6])=[#8])-[#6]-[#8])=[#8])-[#6])=[#8])=[#6:68]):[#16:65]:[#6:64]:5)=[#8:62])=[#8:58])=[#6:54]-[#6:55]):[#16:51]:[#6:50]:4)=[#8:48])-[#6:44]-[#6:43]-[#6:41](=[#8:42])-[#8:40]-[#6:39]-[#6:35]4:[#6:36]5:[#6:37](-[#6:38]):[#6:29](:[n&H1:30]:[#6:31]:5:[#6:32]:[#6:33]:[#6:34]:4)-[#6:27](=[#8:28])-[#16:26]-[#6:25]-3):[#16:22]:[#6:21]:2)=[#8:19])=[#6:16]):[#16:13]:[#6:12]:1)=[#8:10])=[#6:7])=[#8:5]>>[#6:1]=[#6:2](-[#6:85](-[#8:87])=[#8:86])-[#7:3]-[#6:4](-[#6:6](-[#7:8]-[#6:9](-[#6:11]1:[#7:84]:[#6:14](-[#6:15]2:[#7:17]:[#6:18]3-[#6:20]4:[#7:83]:[#6:23](-[#6:24]5-[#7:82]-[#6:80](=[#8:81])-[#6:77]6:[#6:78]:[#16:79]:[#6:75](:[#7:76]:6)-[#6:45](-[#7:46]-[#6:47](-[#6:49]6:[#7:74]:[#6:52](-[#6:53](-[#7:56]-[#6:57](-[#6:59](-[#6:71](-[#8:73])-[#6:72])-[#7:60]-[#6:61](-[#6:63]7:[#7:70]:[#6:66](-[#6:67]:3:[#6:68]:[#6:16]:2):[#16:65]:[#6:64]:7)=[#8:62])=[#8:58])=[#6:54]-[#6:55]):[#16:51]:[#6:50]:6)=[#8:48])-[#6:44]-[#6:43]-[#6:41](=[#8:42])-[#8:40]-[#6:39]-[#6:35]2:[#6:36]3:[#6:37](-[#6:38]):[#6:29](:[n&H1:30]:[#6:31]:3:[#6:32]:[#6:33]:[#6:34]:2)-[#6:27](=[#8:28])-[#16:26]-[#6:25]-5):[#16:22]:[#6:21]:4):[#16:13]:[#6:12]:1)=[#8:10])=[#6:7])=[#8:5]
  evidence: Heterologous expression, In vitro assay, Knock-out studies; doi:10.1021/jacs.5c03922

References: doi:10.1021/jacs.5c03922, doi:10.1021/cb900133x